LCB1 (SGD:S000004911)
GO-CAM causal activity model. Organism: Saccharomyces cerevisiae S288C.

Annotated activities:
- LCB1 has serine C-palmitoyltransferase activity [PMID 1556076]
Other statements:
- LCB1 (located in endoplasmic reticulum) [PMID 1556076]
- LCB1 (part of serine palmitoyltransferase complex) [PMID 20182505]